Pathway figure: Therapeutic Applications of Physalins: Powerful Natural Weapons
Paper: Therapeutic Applications of Physalins: Powerful Natural Weapons. Cássio Santana Meira, et al. Front Pharmacol. 2022;13:864714. PMC9016203, F5
Candidate Homo sapiens genes, from OCR of the figure and alias matching: LRP6, LRP5, CTNNB1, APC, GSK3B, STAT3, XIAP, SUFU, GLI1, SMO
Candidate Mus musculus genes, from OCR of the figure and alias matching: Lrp6, Lrp5, Ctnnb1, Apc, Gsk3b, Stat3, Xiap, Sufu, Gli1, Smo

Caption: Mechanisms of action of physalins A, F, and H in aberrant signaling pathways. Physalin F inhibits Wnt/β-catenin signaling, accelerating the degradation of β-catenin and promoting the binding of YAP to the Axin, APC, CK1 and GSK-3β destruction complex. β-catenin phosphorylation facilitates its recognition by β-TrCP, leading to its degradation by the ubiquitin-dependent proteasome pathway. Physalin A inhibits the phosphorylation of the JAK receptor and the STAT3 protein, inhibiting their translocation to the nucleus and downstream Bcl-2 and XIAP transcription. Physalin H inhibits the Hedgehog pathway by suppressing Hh protein expression, impeding its binding to Hh-related proteins (PTCH) and inhibiting smoothened (SMO), which in turn allows the SUFU-containing GLI processing complex to generate transcriptional repressors, disrupting binding of GLI1 to its DNA binding domain and the non-expression of PTCH and Bcl-2.
